Phenanthrene: biotransformation pathway (enviPath, EAWAG-BBD)

Polycyclic aromatic hydrocarbons (PAHs) such as phenanthrene are commonly found as pollutants in soils, estuarine waters and sediments, and other terrestrial and aquatic sites. Although phenanthrene is not mutagenic or carcinogenic, it has been shown to be toxic to marine diatoms, gastropods, mussels, crustaceans, and fish. Phenanthrene is a tricyclic aromatic hydrocarbon. Since it is the smallest aromatic hydrocarbon to have a "bay-region" and a "K-region", phenanthrene is often used as a model substrate for studies on metabolism of carcinogenic PAHs. Phenanthrene is degraded by some soil bacteria through one of two different routes. In one route,1-hydroxy-2-naphthoic acid is oxidized to 1,2-dihydroxynaphthalene, which is further degraded via the Naphthalene Pathway to salicylate which can be further metabolized. In the other pathway, the ring of 1-hydroxy-2-naphthoic acid is cleaved and further metabolized via the Phthalate Pathway. It has been demonstrated that naphthalene and phenanthrene share a common upper metabolic pathway ([http://www.ncbi.nlm.nih.gov/pubmed/8157614|Kiyohara H, et al. 1994]). In addition, the metabolism of phenanthrene by Streptomyces flavovirens and the marine cyanobacterium Agmenellum quadruplicatum PR-6 is more similar to that reported in mammalian and fungal enzyme systems than those catalyzed by bacteria. Both oxidize phenanthrene to phenanthrene trans-9,10-dihydrodiol via a monooxygenase-epoxide hydrolase-catalyzed reaction rather than by a dioxygenase. The metabolic formation of 1-methoxyphenanthrene from phenanthrene was first reported in Synechococcus sp. PR-6. This organism may detoxify other 1-phenanthrols. The metabolic fate of 1-methoxyphenanthrene in Synechococcus sp. PR-6 remains to be elucidated. Fungi also can metabolize phenanthrene by utilizing monooxygenases and epoxide hydrolases. The fungal metabolic pathways of phenanthrene (9S,10S) also involve oxidative attack at the "K-region" of phenanthrene.

Transformation steps:
1. 2-Carboxybenzaldehyde (C1=CC(=C(C=C1)C(=O)[O-])C=O) => Phthalate (C1=CC(=C(C=C1)C(=O)[O-])C(=O)[O-]); rule bt0003-1196 SMIRKS [H][#6:1](-[#6:5])=[O:4]>>[#6:5]-[#6:1](-[#8-])=[O:4]
2. Phenanthrene (C1=CC2=C(C=C1)C3=C(C=CC=C3)C=C2) => Phenanthrene-1,2-oxide (C1=CC2=C(C=C1)C3=C(C=C2)C4C(C=C3)O4)
3. Phenanthrene (C1=CC2=C(C=C1)C3=C(C=CC=C3)C=C2) => cis-3,4-Dihydroxy-3,4-dihydrophenanthrene (C1=CC2=C(C=C1)C3=C(C=C2)C=C[C@@H]([C@@H]3O)O)
4. Phenanthrene (C1=CC2=C(C=C1)C3=C(C=CC=C3)C=C2) => 1-Phenanthrol (C1=CC2=C(C=C1)C3=C(C=C2)C(=CC=C3)O)
5. Phenanthrene (C1=CC2=C(C=C1)C3=C(C=CC=C3)C=C2) => Phenanthrene-9,10-oxide (C1=CC2=C(C=C1)C3C(C4=C2C=CC=C4)O3)
6. Phenanthrene-1,2-oxide (C1=CC2=C(C=C1)C3=C(C=C2)C4C(C=C3)O4) => 1-Phenanthrol (C1=CC2=C(C=C1)C3=C(C=C2)C(=CC=C3)O); rule bt0257-3855.4 SMIRKS [#6:1]:[#6:2]@-[#6:3]([H])-2-[#8:6]-[#6:4]([H])-2@-[#6:5]=[#6:7]>>[#6:1]:[#6:2]-[#6:3](-[#8:6])=[#6:4]([H])-[#6:5]=[#6:7]
7. cis-3,4-Dihydroxy-3,4-dihydrophenanthrene (C1=CC2=C(C=C1)C3=C(C=C2)C=C[C@@H]([C@@H]3O)O) => 3,4-Dihydroxyphenanthrene (C1=CC2=C(C=C1)C3=C(C(=CC=C3C=C2)O)O); rule bt0255-2690.4 SMIRKS [#6:9]:[#6:10]@-[C:6]([H])([#8:2][H:11])[C:5]([H])(@-[#6:7]:[#6:8])[#8:1][H:12]>>[H:12][#8:1]-[#6:5](-[#6:7]:[#6:8])=[#6:6](-[#8:2][H:11])-[#6:10]:[#6:9]
8. 1-Phenanthrol (C1=CC2=C(C=C1)C3=C(C=C2)C(=CC=C3)O) => 1-Methoxyphenanthrene (COC1=CC=CC2=C1C=CC3=C2C=CC=C3)
9. Phenanthrene-9,10-oxide (C1=CC2=C(C=C1)C3C(C4=C2C=CC=C4)O3) => trans-9(S),10(S)-Dihydrodiolphenanthrene (C1=CC2=C(C=C1)[C@@H]([C@H](C3=C2C=CC=C3)O)O)
10. Phenanthrene-9,10-oxide (C1=CC2=C(C=C1)C3C(C4=C2C=CC=C4)O3) => 9-Phenanthrol (C1=CC2=C(C=C1)C3=C(C=CC=C3)C(=C2)O); rule bt0257-3855.4 SMIRKS [#6:1]:[#6:2]@-[#6:3]([H])-2-[#8:6]-[#6:4]([H])-2@-[#6:5]=[#6:7]>>[#6:1]:[#6:2]-[#6:3](-[#8:6])=[#6:4]([H])-[#6:5]=[#6:7]
11. 3,4-Dihydroxyphenanthrene (C1=CC2=C(C=C1)C3=C(C(=CC=C3C=C2)O)O) => 2-Hydroxy-2H-benzo[h]chromene-2-carboxylate (C1=CC2=C(C=C1)C3=C(C=C2)C=CC(C(=O)[O-])(O)O3)
12. trans-9(S),10(S)-Dihydrodiolphenanthrene (C1=CC2=C(C=C1)[C@@H]([C@H](C3=C2C=CC=C3)O)O) => 9-Phenanthrol (C1=CC2=C(C=C1)C3=C(C=CC=C3)C(=C2)O)
13. 2-Hydroxy-2H-benzo[h]chromene-2-carboxylate (C1=CC2=C(C=C1)C3=C(C=C2)C=CC(C(=O)[O-])(O)O3) => trans-4-(1`-Hydroxynaphth-2`-yl)-2-oxobut-3-enoate (C1=CC2=C(C=C1)C(=C(C=C2)/C=C/C(=O)C(=O)[O-])O)
14. trans-4-(1`-Hydroxynaphth-2`-yl)-2-oxobut-3-enoate (C1=CC2=C(C=C1)C(=C(C=C2)/C=C/C(=O)C(=O)[O-])O) => 1-Hydroxy-2-naphthaldehyde (C1=CC2=C(C=C1)C(=C(C=C2)C=O)O)
15. 1-Hydroxy-2-naphthaldehyde (C1=CC2=C(C=C1)C(=C(C=C2)C=O)O) => 1-Hydroxy-2-naphthoate (C1=CC2=C(C=C1)C(=C(C=C2)C(=O)[O-])O); rule bt0003-1196 SMIRKS [H][#6:1](-[#6:5])=[O:4]>>[#6:5]-[#6:1](-[#8-])=[O:4]
16. 1-Hydroxy-2-naphthoate (C1=CC2=C(C=C1)C(=C(C=C2)C(=O)[O-])O) => trans-2`-Carboxybenzalpyruvate (C1=CC(=C(C=C1)C(=O)[O-])/C=C/C(=O)C(=O)[O-])
17. 1-Hydroxy-2-naphthoate (C1=CC2=C(C=C1)C(=C(C=C2)C(=O)[O-])O) => 1,2-Dihydroxynaphthalene (C1=CC2=C(C=C1)C(=C(C=C2)O)O); rule bt0060-4170 SMIRKS [#8-]-[#6](=O)-[c:1]1[c:12][c:11][c:10][c:9][c:8]1-[#7H2,#8H1]>>[#8]([H])-[c:8]1[c:9][c:10][c:11][c:12][c:1]1-[#8]([H])
18. trans-2`-Carboxybenzalpyruvate (C1=CC(=C(C=C1)C(=O)[O-])/C=C/C(=O)C(=O)[O-]) => Pyruvate (CC(=O)C(=O)[O-]); rule bt0345-2623 SMIRKS [#8-]-[#6](=O)-[#6](=O)\[#6]=[#6:1]\[c:13]1[c:12][c:11][c:10][c:9][c:14]1-[#6:15](-[#8-:16])=[O:17]>>[#8-:16]-[#6:15](=[O:17])-[c:14]1[c:9][c:10][c:11][c:12][c:13]1-[#6:1]=O